Nicotinate metabolism (SBML model, repository idlip/cg-pipeline) (part 1 of 2)

Organism: Homo sapiens
Publication: PMID 14704851
Annotated as: Reactome R-HSA-196807, GO:0019674

Nicotinate (niacin) and nicotinamide are precursors of the coenzymes nicotinamide-adenine dinucleotide (NAD+) and nicotinamide-adenine dinucleotide phosphate (NADP+). When NAD+ and NADP+ are interchanged in a reaction with their reduced forms, NADH and NADPH respectively, they are important cofactors in several hundred redox reactions. Nicotinate is synthesized from 2-amino-3-carboxymuconate semialdehyde, an intermediate in the catabolism of the essential amino acid tryptophan (Magni et al. 2004).

Compartments: cytosol GO:0005829; mitochondrial matrix GO:0005759; Golgi membrane GO:0000139; extracellular region GO:0005576; endoplasmic reticulum lumen GO:0005788; nucleoplasm GO:0005654; endoplasmic reticulum membrane GO:0005789; plasma membrane GO:0005886; peroxisomal matrix GO:0005782

Species
- PRPP [cytosol] [cytosol]: symbol species_73566; CHEBI:58017; Reactome R-ALL-73566. Derived from a Reactome SimpleEntity. This is a small compound
- H+ [cytosol] [cytosol]: symbol species_70106; CHEBI:15378; Reactome R-ALL-70106. Derived from a Reactome SimpleEntity. This is a small compound
- APOA1BP dimer [mitochondrial matrix] [mitochondrial matrix]: symbol species_6807487; Reactome R-HSA-6807487; UniProt Q8NCW5 NAXE; Reactome R-MMU-6807487; Reactome R-RNO-6807487; Reactome R-CFA-6807487; Reactome R-BTA-6807487; Reactome R-SSC-6807487; Reactome R-DRE-6807487. Derived from a Reactome Complex. Here is Reactomes nested structure for this complex: (2xQ8NCW5). Reactome uses a nested structure for complexes, which cannot be fully represented in SBML Level 3 Version 1 core
- NMNAT2:Mg2+ [Golgi membrane] [Golgi membrane]: symbol species_197266; Reactome R-HSA-197266; UniProt Q9BZQ4 NMNAT2; CHEBI:18420; Reactome R-MMU-197266; Reactome R-RNO-197266; Reactome R-CFA-197266; Reactome R-BTA-197266; Reactome R-SSC-197266. Derived from a Reactome Complex. Here is Reactomes nested structure for this complex: (Q9BZQ4, 18420). Reactome uses a nested structure for complexes, which cannot be fully represented in SBML Level 3 Version 1 core
- monocarboxylates transported by SLC5A8 [extracellular region] [extracellular region]: symbol species_429739; Reactome R-ALL-429739; CHEBI:30768; CHEBI:17968; CHEBI:15366; CHEBI:32544; CHEBI:422; CHEBI:15361. Derived from a Reactome DefinedSet. This is a list of alternative entities, any of which can perform the given function
- Pi [extracellular region] [extracellular region]: symbol species_109277; CHEBI:43474; Reactome R-ALL-109277. Derived from a Reactome SimpleEntity. This is a small compound
- PGG2 [endoplasmic reticulum lumen] [endoplasmic reticulum lumen]: symbol species_140357; CHEBI:82629; Reactome R-ALL-140357. Derived from a Reactome SimpleEntity. This is a small compound
- NAAD [nucleoplasm] [nucleoplasm]: symbol species_200499; CHEBI:18304; Reactome R-ALL-200499. Derived from a Reactome SimpleEntity. This is a small compound
- NAPRT1 dimer [cytosol] [cytosol]: symbol species_389377; Reactome R-HSA-389377; UniProt Q6XQN6 NAPRT; Reactome R-MMU-389377; Reactome R-RNO-389377; Reactome R-CFA-389377; Reactome R-BTA-389377; Reactome R-SSC-389377; Reactome R-DRE-389377. Derived from a Reactome Complex. Here is Reactomes nested structure for this complex: (2xQ6XQN6). Reactome uses a nested structure for complexes, which cannot be fully represented in SBML Level 3 Version 1 core
- ATP [mitochondrial matrix] [mitochondrial matrix]: symbol species_113593; CHEBI:30616; Reactome R-ALL-113593. Derived from a Reactome SimpleEntity. This is a small compound
- CARKD [mitochondrial matrix] [mitochondrial matrix]: symbol species_6806970; UniProt Q8IW45 NAXD; Reactome R-HSA-6806970; Reactome R-MMU-6806970; Reactome R-RNO-6806970; Reactome R-CFA-6806970; Reactome R-BTA-6806970; Reactome R-SSC-6806970; Reactome R-DRE-6806970. Derived from a Reactome EntityWithAccessionedSequence. This is a protein
- hydrogen donor [endoplasmic reticulum lumen] [endoplasmic reticulum lumen]: symbol species_9915557; CHEBI:17499; Reactome R-ALL-9915557. Derived from a Reactome SimpleEntity. This is a small compound
- PTGS2 dimer [endoplasmic reticulum membrane] [endoplasmic reticulum membrane]: symbol species_140491; Reactome R-HSA-140491; CHEBI:26355; UniProt P35354 PTGS2; Reactome R-MMU-140491; Reactome R-RNO-140491; Reactome R-CFA-140491; Reactome R-BTA-140491; Reactome R-SSC-140491. Derived from a Reactome Complex. Here is Reactomes nested structure for this complex: (26355, 2xP35354). Reactome uses a nested structure for complexes, which cannot be fully represented in SBML Level 3 Version 1 core
- NR [cytosol] [cytosol]: symbol species_8869377; CHEBI:15927; Reactome R-ALL-8869377. Derived from a Reactome SimpleEntity. This is a small compound
- Mg2+ [cytosol] [cytosol]: symbol species_29926; CHEBI:18420; Reactome R-ALL-29926. Derived from a Reactome SimpleEntity. This is a small compound
- RNLS:FAD [extracellular region] [extracellular region]: symbol species_8956472; Reactome R-HSA-8956472; UniProt Q5VYX0 RNLS; CHEBI:57692; Reactome R-MMU-8956472; Reactome R-RNO-8956472; Reactome R-CFA-8956472; Reactome R-BTA-8956472; Reactome R-SSC-8956472. Derived from a Reactome Complex. Here is Reactomes nested structure for this complex: (Q5VYX0, 57692). Reactome uses a nested structure for complexes, which cannot be fully represented in SBML Level 3 Version 1 core
- NCA [cytosol] [cytosol]: symbol species_197230; CHEBI:15940; Reactome R-ALL-197230. Derived from a Reactome SimpleEntity. This is a small compound
- H2O [endoplasmic reticulum lumen] [endoplasmic reticulum lumen]: symbol species_113519; CHEBI:15377; Reactome R-ALL-113519. Derived from a Reactome SimpleEntity. This is a small compound
- SLC5A8 [plasma membrane] [plasma membrane]: symbol species_429769; UniProt Q8N695 SLC5A8; Reactome R-HSA-429769; Reactome R-MMU-429769; Reactome R-RNO-429769; Reactome R-CFA-429769; Reactome R-BTA-429769; Reactome R-SSC-429769; Reactome R-DRE-429769. Derived from a Reactome EntityWithAccessionedSequence. This is a protein
- ATP [nucleoplasm] [nucleoplasm]: symbol species_29358; CHEBI:30616; Reactome R-ALL-29358. Derived from a Reactome SimpleEntity. This is a small compound
- NAM [extracellular region] [extracellular region]: symbol species_8870343; CHEBI:17154; Reactome R-ALL-8870343. Derived from a Reactome SimpleEntity. This is a small compound
- NADH [peroxisomal matrix] [peroxisomal matrix]: symbol species_192305; CHEBI:57945; Reactome R-ALL-192305. Derived from a Reactome SimpleEntity. This is a small compound
- ACS [cytosol] [cytosol]: symbol species_36027; CHEBI:77803; Reactome R-ALL-36027. Derived from a Reactome SimpleEntity. This is a small compound
- NMN [cytosol] [cytosol]: symbol species_8869353; CHEBI:14649; Reactome R-ALL-8869353. Derived from a Reactome SimpleEntity. This is a small compound
- NUDT12 [peroxisomal matrix] [peroxisomal matrix]: symbol species_6809221; UniProt Q9BQG2 NUDT12; Reactome R-HSA-6809221; Reactome R-MMU-6809221; Reactome R-RNO-6809221; Reactome R-CFA-6809221; Reactome R-BTA-6809221; Reactome R-SSC-6809221; Reactome R-DRE-6809221. Derived from a Reactome EntityWithAccessionedSequence. This is a protein
- 6xNMNAT1:6xZn2+ [nucleoplasm] [nucleoplasm]: symbol species_200489; Reactome R-HSA-200489; CHEBI:29105; UniProt Q9HAN9 NMNAT1; Reactome R-MMU-200489; Reactome R-RNO-200489; Reactome R-CFA-200489; Reactome R-BTA-200489; Reactome R-SSC-200489. Derived from a Reactome Complex. Here is Reactomes nested structure for this complex: (6x29105, 6xQ9HAN9). Reactome uses a nested structure for complexes, which cannot be fully represented in SBML Level 3 Version 1 core
- 4xNMNAT3:4xMg2+ [mitochondrial matrix] [mitochondrial matrix]: symbol species_200487; Reactome R-HSA-200487; UniProt Q96T66 NMNAT3; CHEBI:18420; Reactome R-MMU-200487; Reactome R-RNO-200487; Reactome R-CFA-200487; Reactome R-BTA-200487; Reactome R-SSC-200487. Derived from a Reactome Complex. Here is Reactomes nested structure for this complex: (4xQ96T66, 4x18420). Reactome uses a nested structure for complexes, which cannot be fully represented in SBML Level 3 Version 1 core
- SLC22A13 [plasma membrane] [plasma membrane]: symbol species_561106; UniProt Q9Y226 SLC22A13; Reactome R-HSA-561106; Reactome R-MMU-561106; Reactome R-RNO-561106; Reactome R-CFA-561106; Reactome R-SSC-561106; Reactome R-XTR-561106; Reactome R-GGA-561106. Derived from a Reactome EntityWithAccessionedSequence. This is a protein
- NNMT [cytosol] [cytosol]: symbol species_159359; UniProt P40261 NNMT; Reactome R-HSA-159359; Reactome R-MMU-159359; Reactome R-RNO-159359; Reactome R-CFA-159359; Reactome R-BTA-159359; Reactome R-SSC-159359; Reactome R-DRE-159359. Derived from a Reactome EntityWithAccessionedSequence. This is a protein
- H2O [peroxisomal matrix] [peroxisomal matrix]: symbol species_141343; CHEBI:15377; Reactome R-ALL-141343. Derived from a Reactome SimpleEntity. This is a small compound
- QPRT [cytosol] [cytosol]: symbol species_197212; UniProt Q15274 QPRT; Reactome R-HSA-197212; Reactome R-MMU-197212; Reactome R-RNO-197212; Reactome R-CFA-197212; Reactome R-BTA-197212; Reactome R-SSC-197212; Reactome R-XTR-197212. Derived from a Reactome EntityWithAccessionedSequence. This is a protein
- monocarboxylates transported by SLC5A8 [cytosol] [cytosol]: symbol species_429748; Reactome R-ALL-429748; CHEBI:30768; CHEBI:16651; CHEBI:17968; CHEBI:15366; CHEBI:15940; CHEBI:15361. Derived from a Reactome DefinedSet. This is a list of alternative entities, any of which can perform the given function
- NMNH [peroxisomal matrix] [peroxisomal matrix]: symbol species_6809289; CHEBI:90832; Reactome R-ALL-6809289. Derived from a Reactome SimpleEntity. This is a small compound
- NAMN [cytosol] [cytosol]: symbol species_197220; CHEBI:15763; Reactome R-ALL-197220. Derived from a Reactome SimpleEntity. This is a small compound
- PARPs [cytosol] [cytosol]: symbol species_8938273; Reactome R-HSA-8938273; UniProt Q460N5 PARP14; UniProt Q53GL7 PARP10; UniProt Q9UKK3 PARP4; UniProt Q8N3A8 PARP8; UniProt Q2NL67 PARP6; UniProt Q8IXQ6 PARP9; UniProt Q8N5Y8 PARP16. Derived from a Reactome CandidateSet. A list of entities, one or more of which might perform the given function
- hydrogen acceptor [endoplasmic reticulum lumen] [endoplasmic reticulum lumen]: symbol species_9915551; CHEBI:13193; Reactome R-ALL-9915551. Derived from a Reactome SimpleEntity. This is a small compound
- ADP [mitochondrial matrix] [mitochondrial matrix]: symbol species_113581; CHEBI:456216; Reactome R-ALL-113581. Derived from a Reactome SimpleEntity. This is a small compound
- NADK2 dimer [mitochondrial matrix] [mitochondrial matrix]: symbol species_8955031; Reactome R-HSA-8955031; UniProt Q4G0N4 NADK2; Reactome R-MMU-8955031; Reactome R-RNO-8955031; Reactome R-CFA-8955031; Reactome R-BTA-8955031; Reactome R-SSC-8955031; Reactome R-XTR-8955031. Derived from a Reactome Complex. Here is Reactomes nested structure for this complex: (2xQ4G0N4). Reactome uses a nested structure for complexes, which cannot be fully represented in SBML Level 3 Version 1 core
- NAD+ [extracellular region] [extracellular region]: symbol species_352330; CHEBI:57540; Reactome R-ALL-352330. Derived from a Reactome SimpleEntity. This is a small compound
- NAAD [cytosol] [cytosol]: symbol species_197256; CHEBI:18304; Reactome R-ALL-197256. Derived from a Reactome SimpleEntity. This is a small compound
- L-Glu [cytosol] [cytosol]: symbol species_29404; CHEBI:29985; Reactome R-ALL-29404. Derived from a Reactome SimpleEntity. This is a small compound
- H2O2 [extracellular region] [extracellular region]: symbol species_351629; CHEBI:16240; Reactome R-ALL-351629. Derived from a Reactome SimpleEntity. This is a small compound
- NAD+ [cytosol] [cytosol]: symbol species_29360; CHEBI:57540; Reactome R-ALL-29360. Derived from a Reactome SimpleEntity. This is a small compound
- L-Gln [cytosol] [cytosol]: symbol species_29472; CHEBI:58359; Reactome R-ALL-29472. Derived from a Reactome SimpleEntity. This is a small compound
- NADPH [mitochondrial matrix] [mitochondrial matrix]: symbol species_113600; CHEBI:57783; Reactome R-ALL-113600. Derived from a Reactome SimpleEntity. This is a small compound
- PTGIS,CYP8B1 [endoplasmic reticulum membrane] [endoplasmic reticulum membrane]: symbol species_3222410; Reactome R-HSA-3222410; UniProt Q9UNU6 CYP8B1; UniProt Q16647 PTGIS; Reactome R-MMU-3222410; Reactome R-RNO-3222410; Reactome R-CFA-3222410; Reactome R-BTA-62410; Reactome R-SSC-3222410. Derived from a Reactome CandidateSet. A list of entities, one or more of which might perform the given function This CandidateSet contains sequences identified by William Pearson's analysis of Reactome catalyst entities. Catalyst entity sequences were used to identify analagous sequences that shared overall homology and active site homology. Sequences in this Candidate set were identified in an April 24, 2012 analysis. Further candidates were identified by Ralf Stephan in a July 15, 2023 analysis.
- NAD+ [mitochondrial matrix] [mitochondrial matrix]: symbol species_113526; CHEBI:57540; Reactome R-ALL-113526. Derived from a Reactome SimpleEntity. This is a small compound
- PGH2 [endoplasmic reticulum lumen] [endoplasmic reticulum lumen]: symbol species_30138; CHEBI:57405; Reactome R-ALL-30138. Derived from a Reactome SimpleEntity. This is a small compound
- NMRK2 [cytosol] [cytosol]: symbol species_8869620; UniProt Q9NPI5 NMRK2; Reactome R-HSA-8869620; Reactome R-MMU-8869620; Reactome R-BTA-8869620; Reactome R-SSC-8869620; Reactome R-DRE-8869620; Reactome R-GGA-8869620; Reactome R-DME-8869620. Derived from a Reactome EntityWithAccessionedSequence. This is a protein
- H+ [extracellular region] [extracellular region]: symbol species_351626; CHEBI:15378; Reactome R-ALL-351626. Derived from a Reactome SimpleEntity. This is a small compound
- (ADP-D-ribosyl)(n+1)-acceptor [cytosol] [cytosol]: symbol species_8938282; CHEBI:133203; Reactome R-ALL-8938282. Derived from a Reactome SimpleEntity. This is a small compound
- NADP+ [mitochondrial matrix] [mitochondrial matrix]: symbol species_113563; CHEBI:58349; Reactome R-ALL-113563. Derived from a Reactome SimpleEntity. This is a small compound
- NAMN [mitochondrial matrix] [mitochondrial matrix]: symbol species_8938083; CHEBI:15763; Reactome R-ALL-8938083. Derived from a Reactome SimpleEntity. This is a small compound
- H+ [mitochondrial matrix] [mitochondrial matrix]: symbol species_113529; CHEBI:15378; Reactome R-ALL-113529. Derived from a Reactome SimpleEntity. This is a small compound
- NADK:Zn2+ tetramer [cytosol] [cytosol]: symbol species_197222; Reactome R-HSA-197222; UniProt O95544 NADK; CHEBI:29105; Reactome R-MMU-197222; Reactome R-RNO-197222; Reactome R-CFA-197222; Reactome R-BTA-197222; Reactome R-SSC-197222. Derived from a Reactome Complex. Here is Reactomes nested structure for this complex: (4xO95544, 29105). Reactome uses a nested structure for complexes, which cannot be fully represented in SBML Level 3 Version 1 core
- ADP-ribose [extracellular region] [extracellular region]: symbol species_8870342; CHEBI:57967; Reactome R-ALL-8870342. Derived from a Reactome SimpleEntity. This is a small compound
- NAMPT [cytosol] [cytosol]: symbol species_197188; UniProt P43490 NAMPT; Reactome R-HSA-197188; Reactome R-MMU-1368929; Reactome R-RNO-197188; Reactome R-CFA-197188; Reactome R-BTA-197188; Reactome R-SSC-197188; Reactome R-XTR-197188. Derived from a Reactome EntityWithAccessionedSequence. This is a protein
- H2O [cytosol] [cytosol]: symbol species_29356; CHEBI:15377; Reactome R-ALL-29356. Derived from a Reactome SimpleEntity. This is a small compound
- R-NADPHX [mitochondrial matrix] [mitochondrial matrix]: symbol species_6807473; CHEBI:64085; Reactome R-ALL-6807473. Derived from a Reactome SimpleEntity. This is a small compound
- PPi [mitochondrial matrix] [mitochondrial matrix]: symbol species_159450; CHEBI:33019; Reactome R-ALL-159450. Derived from a Reactome SimpleEntity. This is a small compound
- dh-beta-NAD [extracellular region] [extracellular region]: symbol species_8956473; Reactome R-ALL-8956473; CHEBI:90171; CHEBI:90174. Derived from a Reactome DefinedSet. This is a list of alternative entities, any of which can perform the given function
- NMRK1 [cytosol] [cytosol]: symbol species_8869628; UniProt Q9NWW6 NMRK1; Reactome R-HSA-8869628; Reactome R-MMU-8869628; Reactome R-RNO-8869628; Reactome R-CFA-8869628; Reactome R-BTA-8869628; Reactome R-SSC-8869628; Reactome R-GGA-8869628. Derived from a Reactome EntityWithAccessionedSequence. This is a protein
- NMN [extracellular region] [extracellular region]: symbol species_8940067; CHEBI:14649; Reactome R-ALL-8940067. Derived from a Reactome SimpleEntity. This is a small compound
- H+ [peroxisomal matrix] [peroxisomal matrix]: symbol species_193465; CHEBI:15378; Reactome R-ALL-193465. Derived from a Reactome SimpleEntity. This is a small compound
- NCA [extracellular region] [extracellular region]: symbol species_8869604; CHEBI:32544; Reactome R-ALL-8869604. Derived from a Reactome SimpleEntity. This is a small compound
- ADP [cytosol] [cytosol]: symbol species_29370; CHEBI:456216; Reactome R-ALL-29370. Derived from a Reactome SimpleEntity. This is a small compound
- AMP [peroxisomal matrix] [peroxisomal matrix]: symbol species_389620; CHEBI:456215; Reactome R-ALL-389620. Derived from a Reactome SimpleEntity. This is a small compound
- (ADP-D-ribosyl)(n)-acceptor [cytosol] [cytosol]: symbol species_8938276; CHEBI:133202; Reactome R-ALL-8938276. Derived from a Reactome SimpleEntity. This is a small compound
- NADP+ [cytosol] [cytosol]: symbol species_29366; CHEBI:58349; Reactome R-ALL-29366. Derived from a Reactome SimpleEntity. This is a small compound
- NAAD [mitochondrial matrix] [mitochondrial matrix]: symbol species_8938090; CHEBI:18304; Reactome R-ALL-8938090. Derived from a Reactome SimpleEntity. This is a small compound
- PGI2 [endoplasmic reticulum lumen] [endoplasmic reticulum lumen]: symbol species_31593; CHEBI:57403; Reactome R-ALL-31593. Derived from a Reactome SimpleEntity. This is a small compound
- PPi [cytosol] [cytosol]: symbol species_111294; CHEBI:33019; Reactome R-ALL-111294. Derived from a Reactome SimpleEntity. This is a small compound
- NRNAM [extracellular region] [extracellular region]: symbol species_8940077; CHEBI:15927; Reactome R-ALL-8940077. Derived from a Reactome SimpleEntity. This is a small compound
- AMP [cytosol] [cytosol]: symbol species_76577; CHEBI:456215; Reactome R-ALL-76577. Derived from a Reactome SimpleEntity. This is a small compound
- ATP [cytosol] [cytosol]: symbol species_113592; CHEBI:30616; Reactome R-ALL-113592. Derived from a Reactome SimpleEntity. This is a small compound
- QUIN [cytosol] [cytosol]: symbol species_197238; CHEBI:29959; Reactome R-ALL-197238. Derived from a Reactome SimpleEntity. This is a small compound
- NT5E:Zn2+ dimer [plasma membrane] [plasma membrane]: symbol species_109266; Reactome R-HSA-109266; UniProt P21589 NT5E; CHEBI:29105; Reactome R-MMU-109266; Reactome R-RNO-109266; Reactome R-CFA-109266; Reactome R-BTA-109266; Reactome R-SSC-109266. Derived from a Reactome Complex. Here is Reactomes nested structure for this complex: (2xP21589, 2x29105). Reactome uses a nested structure for complexes, which cannot be fully represented in SBML Level 3 Version 1 core
- AdoMet [cytosol] [cytosol]: symbol species_71284; CHEBI:59789; Reactome R-ALL-71284. Derived from a Reactome SimpleEntity. This is a small compound
- PPi [nucleoplasm] [nucleoplasm]: symbol species_113541; CHEBI:33019; Reactome R-ALL-113541. Derived from a Reactome SimpleEntity. This is a small compound
- Pi [mitochondrial matrix] [mitochondrial matrix]: symbol species_113548; CHEBI:43474; Reactome R-ALL-113548. Derived from a Reactome SimpleEntity. This is a small compound
- CD38 [plasma membrane] [plasma membrane]: symbol species_8938080; UniProt P28907 CD38; Reactome R-HSA-8938080; Reactome R-MMU-8938080; Reactome R-RNO-8938080; Reactome R-CFA-8938080; Reactome R-BTA-8938080; Reactome R-SSC-8938080; Reactome R-XTR-8938080. Derived from a Reactome EntityWithAccessionedSequence. This is a protein
- NADSYN1 hexamer [cytosol] [cytosol]: symbol species_197192; Reactome R-HSA-197192; UniProt Q6IA69 NADSYN1; Reactome R-MMU-197192; Reactome R-RNO-197192; Reactome R-CFA-197192; Reactome R-BTA-197192; Reactome R-SSC-197192; Reactome R-DRE-197192. Derived from a Reactome Complex. Here is Reactomes nested structure for this complex: (6xQ6IA69). Reactome uses a nested structure for complexes, which cannot be fully represented in SBML Level 3 Version 1 core
- AdoHcy [cytosol] [cytosol]: symbol species_71285; CHEBI:57856; Reactome R-ALL-71285. Derived from a Reactome SimpleEntity. This is a small compound
- BST1 dimer [plasma membrane] [plasma membrane]: symbol species_8870344; Reactome R-HSA-8870344; UniProt Q10588 BST1; Reactome R-MMU-8870344; Reactome R-RNO-8870344; Reactome R-CFA-8870344; Reactome R-BTA-8870344; Reactome R-SSC-8870344; Reactome R-XTR-8870344. Derived from a Reactome Complex. Here is Reactomes nested structure for this complex: (2xQ10588). Reactome uses a nested structure for complexes, which cannot be fully represented in SBML Level 3 Version 1 core
- NAR [cytosol] [cytosol]: symbol species_8869365; CHEBI:58527; Reactome R-ALL-8869365. Derived from a Reactome SimpleEntity. This is a small compound
- CO2 [cytosol] [cytosol]: symbol species_113528; CHEBI:16526; Reactome R-ALL-113528. Derived from a Reactome SimpleEntity. This is a small compound
- Na+ [cytosol] [cytosol]: symbol species_83910; CHEBI:29101; Reactome R-ALL-83910. Derived from a Reactome SimpleEntity. This is a small compound
- MNA [cytosol] [cytosol]: symbol species_549282; CHEBI:16797; Reactome R-ALL-549282. Derived from a Reactome SimpleEntity. This is a small compound
- PTGS2 dimer:PTGS2 inhibitors [endoplasmic reticulum membrane] [endoplasmic reticulum membrane]: symbol species_2309778; Reactome R-HSA-2309778; CHEBI:26355; UniProt P35354 PTGS2; Reactome R-MMU-2309778; Reactome R-RNO-2309778; Reactome R-CFA-2309778; Reactome R-BTA-2309778; Reactome R-SSC-2309778. Derived from a Reactome Complex. Here is Reactomes nested structure for this complex: (2894, 7141, 7124, 26355, 2xP35354, 2897, 2893, 7185, 2892, 2896). Reactome uses a nested structure for complexes, which cannot be fully represented in SBML Level 3 Version 1 core
- S-NADPHX [mitochondrial matrix] [mitochondrial matrix]: symbol species_6807477; CHEBI:64084; Reactome R-ALL-6807477. Derived from a Reactome SimpleEntity. This is a small compound
- H2O [extracellular region] [extracellular region]: symbol species_109276; CHEBI:15377; Reactome R-ALL-109276. Derived from a Reactome SimpleEntity. This is a small compound
- NAM [cytosol] [cytosol]: symbol species_197277; CHEBI:17154; Reactome R-ALL-197277. Derived from a Reactome SimpleEntity. This is a small compound
- O2 [extracellular region] [extracellular region]: symbol species_352327; CHEBI:15379; Reactome R-ALL-352327. Derived from a Reactome SimpleEntity. This is a small compound
- NAMN [nucleoplasm] [nucleoplasm]: symbol species_200492; CHEBI:15763; Reactome R-ALL-200492. Derived from a Reactome SimpleEntity. This is a small compound
- Na+ [extracellular region] [extracellular region]: symbol species_74113; CHEBI:29101; Reactome R-ALL-74113. Derived from a Reactome SimpleEntity. This is a small compound

Reactions
1. NMNAT3 transfers an adenylyl group from ATP to NAMN to yield NAAD: NAMN [mitochondrial matrix] [mitochondrial matrix] + ATP [mitochondrial matrix] [mitochondrial matrix] => PPi [mitochondrial matrix] [mitochondrial matrix] + NAAD [mitochondrial matrix] [mitochondrial matrix]
   catalyst: 4xNMNAT3:4xMg2+ [mitochondrial matrix] [mitochondrial matrix]
   Reactome R-HSA-200474, GO:0004515, EC 2.7.7.18, PMID 16118205, PMID 17402747, PMID 12574164
   NMNAT3 catalyzes the reaction of nicotinate D-ribonucleotide and ATP to form deamino-NAD+ (nicotinate adenine dinucleotide) and pyrophosphate (Sorci et al. 2007). The active form of the enzyme is a tetramer in vitro (Zhang et al. 2003). Recombinant FLAG-tagged protein expressed in HeLa cells localizes both to the cytosol and to mitochondria (Berger et al. 2005). The cytosolic protein is annotated here.
2. SLC22A13 transports NCA from extracellular region to cytosol: NCA [extracellular region] [extracellular region] => NCA [cytosol] [cytosol]
   catalyst: SLC22A13 [plasma membrane] [plasma membrane]
   Reactome R-HSA-8869603, GO:0090416, PMID 18411268
   Plasma membrane-associated SLC22A13 (solute carrier family 22 member 13, also known as OCTL3 - organic cation transporter-like 3) mediates the uptake of extracellular nicotinate (NCA). The protein is especially abundant in the kidney but is widely expressed in tissues of the body (Bahn et al. 2008).